Cytosine
Salmo salar, Comparative Toxicogenomics Database, MeSH D003596

Effects on cell and tissue processes:
- [Dichlorodiphenyl Dichloroethylene affects regulation of nucleotide metabolic process] which results in increased abundance of Cytosine, in Hepatocytes, Cells, Cultured (PMID 29148584)
